Text mining of the figure suggests these Homo sapiens genes: SDC1, PHGDH, PDC

Caption: Serine pathway that has been used for ethylene glycol production. There are two options from serine to glycolaldehyde: via aminotransferase and pyruvate decarboxylase (hydroxypyruvate intermediate) or via serine decarboxylase and amino acid oxidase (ethanolamine intermediate). Activity of serine-consuming serine hydroxymethyltransferase glyA has been attenuated in the literature by the deletion of 4-aminobenzoic acid biosynthetic genes (pabABC) since the glyA deletion mutant is inviable. sera 3-phosphoglycerate dehydrogenase, serC phosphoserine aminotransferase, serB phosphoserine phosphatase, sdaA L-serine dehydratase, pabAB aminodeoxychorismate synthase, pabC aminodeoxychorismate lyase, glyA serine hydroxymethyltransferase, AT aminotransferase, PDC pyruvate decarboxylase, SDC serine decarboxylase, AAO amino acid oxidase, eutBC ethanolamine ammonia lyase
Paper: Biotechnological production of glycolic acid and ethylene glycol: current state and perspectives. Laura Salusjärvi, et al. Appl Microbiol Biotechnol. 2019;103(6):2525-2535. PMC6443609, Fig. 5
Pathway figure: Serine pathway that has been used for ethylene glycol production
